MNXR182339: limonene,NAD(P)H:oxygen oxidoreductase

Reaction: NADH + (4R)-limonene + H(+) + O2 = NAD(+) + (4R)-limonene 1alpha,2alpha-epoxide + H2O
Mass and charge balanced.
Compounds:
- NADH (MNXM10; chebi:57945), C21H27N7O14P2, charge -2, SMILES NC(=O)C1=CN([C@@H]2O[C@H](COP(=O)([O-])OP(=O)([O-])OC[C@H]3O[C@@H](N4C=NC5=C4N=CN=C5N)[C@H](O)[C@@H]3O)[C@@H](O)[C@H]2O)C=CC1
- (4R)-limonene (MNXM1372147; chebi:15382), C10H16, charge 0, SMILES C=C(C)[C@H]1CC=C(C)CC1
- H(+) (MNXM1; mnx:PROTON), H, charge 1, SMILES [H+]
- O2 (MNXM735438; chebi:15379), O2, charge 0, SMILES O=O
- NAD(+) (MNXM8; chebi:57540), C21H26N7O14P2, charge -1, SMILES NC(=O)C1=CC=C[N+]([C@@H]2O[C@H](COP(=O)([O-])OP(=O)([O-])OC[C@H]3O[C@@H](N4C=NC5=C4N=CN=C5N)[C@H](O)[C@@H]3O)[C@@H](O)[C@H]2O)=C1
- (4R)-limonene 1alpha,2alpha-epoxide (MNXM9426; chebi:43812), C10H16O, charge 0, SMILES C=C(C)[C@@H]1CC[C@]2(C)O[C@@H]2C1
- H2O (WATER; mnx:WATER), H2O, charge 0, SMILES [H]O[H]
EC numbers: 1.14.13.107 (limonene 1,2-monooxygenase)

The same reaction in each source database:
- ModelSEED rxn37413 (limonene,NAD(P)H:oxygen oxidoreductase; RXN-9407.c.metaexp.CPD-10139_NAD_NADH; limonene 1,2-monooxygenase): NADH + O2 + H+ + (+)-Limonene = H2O + NAD + (+)-(1S,4R)-limonene-1,2- epoxide
